Protein: Huwe1 (HECT, UBA and WWE domain containing E3 ubiquitin protein ligase 1)
Species: Rattus norvegicus
Database: PhosphoSitePlus regulatory sites
Protein type: EC 6.3.2.-; EC 6.3.2.19; Ligase; UBIQUITIN LIGASE; Ubiquitin conjugating system; Ubiquitin ligase
UniProt: NP_001395856

Modified sites with a known effect (1):
- Y4351 phosphorylation: SNTEYHKyQSNSIQI | domain HECT | function: molecular association, regulation | process: transcription, inhibited | note: mutation of Y3007 attenuated HUWE1 inhibition of p53-mediated transcription | PMID 7478539
